Alt-RPL36 downregulates the PI3K-AKT-mTOR signaling pathway by interacting with TMEM24
Alt-RPL36 downregulates the PI3K-AKT-mTOR signaling pathway by interacting with TMEM24. Xiongwen Cao, et al. Nat Commun. 2021;12:508. PMC7820019, F8

Phosphorylated (P) alt-RPL36 interacts with TMEM24 via the SMP and C2 domains to negatively regulate TMEM24-dependent phosphatidylinositol 4,5-bisphosphate [PI(4,5)P2] precursor phosphatidylinositol (PI) transport. In cells lacking alt-RPL36, TMEM24 is released from the inhibition by alt-RPL36, and more PI is transported to the plasma membrane (PM) from the endoplasmic reticulum (ER), where it is synthesized. At the PM, PI is converted to PI(4,5)P2 then phosphorylated by PI3K to produce PI(3,4,5)P3. PI(3,4,5)P3 then activates AKT, which phosphorylates and inhibits TSC1/2, then activates downstream mTOR signaling. mTOR phosphorylates S6K1, and activated S6K1 phosphorylates S6, finally upregulates protein translation, including alt-RPL36. Upregulated alt-RPL36 then inhibits TMEM24, restoring homeostasis.

Candidate Homo sapiens genes, from OCR of the figure and alias matching: C2, TSC2, TSC1, MTOR
Candidate Mus musculus genes, from OCR of the figure and alias matching: C2, Tsc2, Tsc1, Mtor
